cabozantinib
Homo sapiens, Comparative Toxicogenomics Database, MeSH C558660

Cabozantinib results in increased secretion of protein:
- GPT (PMID 29655783)

Cabozantinib results in decreased phosphorylation of protein:
- MET (PMID 31639374)

Cabozantinib results in increased cleavage of protein:
- PARP1 (PMID 37301138)

Interactions in context:
- CYP3A4 polymorphism affects the metabolism of cabozantinib (PMID 31293154)
- CYP3A4 protein alternative form affects the metabolism of cabozantinib (PMID 34648813)
- CYP3A4 protein results in increased metabolism of cabozantinib (PMID 31293154)
- Ketoconazole affects the reaction [CYP3A4 polymorphism affects the metabolism of cabozantinib] (PMID 31293154)
- Ketoconazole inhibits the reaction [CYP3A4 protein results in increased metabolism of cabozantinib] (PMID 31293154)
- [cabozantinib co-treated with cobaltous chloride] results in decreased cleavage of PARP1 protein (PMID 37301138)

Effects on cell and tissue processes:
- cabozantinib results in decreased ATP biosynthetic process, in Hepatocytes, Cells, Cultured (PMID 29655783)
